Caption: Excess Cu-inducible MdWRKY11 binds to the promoter of MdHMA5, increased MdHMA5 transcription. Increased MdHMA5 promotes transmembrane transport Cu, which more efficiently decreases Cu levels in the cytoplasm
Paper: MdWRKY11 improves copper tolerance by directly promoting the expression of the copper transporter gene MdHMA5. Kun Shi, et al. Hortic Res. 2020;7:105. PMC7327004, F6
Pathway figure: MdWRKY11 improves copper tolerance by directly promoting the expression of the copper transporter gene MdHMA5
